# C1b-C1y:*-O2x:C5a+N1b-C1y+N1b; C5a-C1y:*-*:C1b+C1c+O5a-C1y+C1y+O1a; O1a-O2x:*-C1y:C1c-C1y
KEGG reaction class RC00945 (atom-type changes at the reaction centre, the different atoms and the matched atoms)

## Substrate-product pairs
  1-(2-Carboxyphenylamino)-1-deoxy-D-ribulose 5-phosphate / N-(5-Phospho-D-ribosyl)anthranilate
  5-(5-Phospho-D-ribosylaminoformimino)-1-(5-phosphoribosyl)-imidazole-4-carboxamide / N-(5'-Phospho-D-1'-ribulosylformimino)-5-amino-1-(5''-phospho-D-ribosyl)-4-imidazolecarboxamide
  2,5-Diaminopyrimidine nucleoside triphosphate / 2,5-Diamino-6-(5'-triphosphoryl-3',4'-trihydroxy-2'-oxopentyl)-amino-4-oxopyrimidine

## Reactions
  N-(5-Phospho-D-ribosyl)anthranilate <=> 1-(2-Carboxyphenylamino)-1-deoxy-D-ribulose 5-phosphate (R03509)
  5-(5-Phospho-D-ribosylaminoformimino)-1-(5-phosphoribosyl)-imidazole-4-carboxamide <=> N-(5'-Phospho-D-1'-ribulosylformimino)-5-amino-1-(5''-phospho-D-ribosyl)-4-imidazolecarboxamide (R04640)
  2,5-Diaminopyrimidine nucleoside triphosphate <=> 2,5-Diamino-6-(5'-triphosphoryl-3',4'-trihydroxy-2'-oxopentyl)-amino-4-oxopyrimidine (R05048)

## Pathways
  Histidine metabolism (rn00340)
  Phenylalanine, tyrosine and tryptophan biosynthesis (rn00400)
  Folate biosynthesis (rn00790)
  Metabolic pathways (rn01100)
  Biosynthesis of secondary metabolites (rn01110)
  Biosynthesis of amino acids (rn01230)

## Orthologs
  GTP cyclohydrolase IA [EC:3.5.4.16] (K01495)
  phosphoribosylformimino-5-aminoimidazole carboxamide ribotide isomerase [EC:5.3.1.16] (K01814)
  phosphoribosylanthranilate isomerase [EC:5.3.1.24] (K01817)
  GTP cyclohydrolase IB [EC:3.5.4.16] (K09007)
  indole-3-glycerol phosphate synthase / phosphoribosylanthranilate isomerase [EC:4.1.1.48 5.3.1.24] (K13498)
  anthranilate synthase / indole-3-glycerol phosphate synthase / phosphoribosylanthranilate isomerase [EC:4.1.3.27 4.1.1.48 5.3.1.24] (K13501)
  GTP cyclohydrolase I [EC:3.5.4.16] (K22391)
  phosphoribosyl isomerase A [EC:5.3.1.16 5.3.1.24] (K24017)
